Pathway figure: Significant pathways
Paper: Whole genome transcriptional analysis of intestinal biopsies and blood cells indicate genes involved in antioxidant defense systems, amino acid metabolism and antigen presentation in the pathogenesis of celiac disease. Åsa Torinsson Naluai, et al. BMC Med. 2025;23(NA). PMC12398127, F6
Automatic matches of the figure's words to Homo sapiens gene names (unchecked): IFNG, GEM, SLC22A4, SQSTM1, TGM2, GSTM1, PRODH, SLC6A20, GZMB, PRF1, CIT, NOS2, TLR2, CD163, HMOX1, GPX4, FTH1, IL2, JAK1, TYK2, STAT1, STAT2

Caption: Overview of significant pathways. Among the pathways identified as transcriptionally differentiated were antioxidant defense systems (e.g., Nrf2, glutathione, ergothioneine and peroxisome metabolism), amino acid transport and mTORC1, bile secretion and liver homeostasis, antigen presentation, the complement system, and interferon signaling. Nrf2, nuclear factor erythroid 2 (NF-E2)-related factor 2; ROS, reactive oxygen species; mTORC1, mammalian target of rapamycin complex 1; TGM2, tissue transglutaminase (gene); HLA, human leucocyte antigen; NK cell, natural killer cell; SLC22A4, solute carrier family 22 member 4 (ergothioneine transporter); GSTM1, glutathione S-transferase mu 1; PRODH, proline dehydrogenase; SLC6A20, sodium-dependent proline transporter 1 (also ProT1). CIT encodes the citron protein. SQSTM1, sequestosome 1; NF-κB, nuclear factor kappa-light-chain-enhancer of activated B cells; HMOX1, haemoxygenase-1 (HO-1); FTH1, ferritin heavy chain 1; GPX4, glutathione peroxidase isoform 4; NOS2, nitric oxide synthase 2, inducible; GZMB, granzyme B; PRF1, perforin 1; IFNG, interferon gamma; created in BioRender (2024) https://BioRender.com
